Organism: Saccharomyces cerevisiae S288C
Source: Saccharomyces Genome Database

Targets (132):
- SNR61 (snR61), ncRNA: chromatin immunoprecipitation-chip
- SNC1 (YAL030W), SNAP receptor SNC1: chromatin immunoprecipitation-chip, cellular response to heat
- CDC15 (YAR019C), serine/threonine protein kinase CDC15: chromatin immunoprecipitation-chip, cellular response to heat
- YAR064W, uncharacterized protein: chromatin immunoprecipitation-chip, cellular response to heat
- LAA2 (YBL010C), Laa2p: chromatin immunoprecipitation-chip, cellular response to heat
- RPL19A (YBR084C-A), 60S ribosomal protein eL19 RPL19A: chromatin immunoprecipitation-chip, cellular response to heat
- AGP2 (YBR132C), Agp2p: chromatin immunoprecipitation-chip, cellular response to heat
- UBX7 (YBR273C), Ubx7p: chromatin immunoprecipitation-chip, cellular response to heat
- CHK1 (YBR274W), serine/threonine protein kinase CHK1: chromatin immunoprecipitation-chip, cellular response to heat
- HIS4 (YCL030C), trifunctional histidinol dehydrogenase/phosphoribosyl-AMP cyclohydrolase/phosphoribosyl-ATP diphosphatase: chromatin immunoprecipitation-chip
- VAC17 (YCL063W), Vac17p: chromatin immunoprecipitation-chip
- CHA1 (YCL064C), L-serine/L-threonine ammonia-lyase CHA1: chromatin immunoprecipitation-chip
- HMLALPHA1 (YCL066W), transcriptional co-activator mating type protein alpha: microarray RNA expression level
- YCR043C, uncharacterized protein: chromatin immunoprecipitation-chip, cellular response to heat
- PER1 (YCR044C), Per1p: chromatin immunoprecipitation-chip, cellular response to heat
- RSC6 (YCR052W), Rsc6p: chromatin immunoprecipitation-chip, cellular response to heat
- CPR4 (YCR069W), peptidylprolyl isomerase family protein CPR4: chromatin immunoprecipitation-chip, cellular response to heat
- BDF2 (YDL070W), Bdf2p: chromatin immunoprecipitation-chip, cellular response to heat
- UGA3 (YDL170W), Uga3p: chromatin immunoprecipitation-chip
- GLT1 (YDL171C), glutamate synthase (NADH): chromatin immunoprecipitation-chip
- YDL211C, uncharacterized protein: chromatin immunoprecipitation-chip, cellular response to heat
- GDH2 (YDL215C), glutamate dehydrogenase (NAD(+)): chromatin immunoprecipitation-chip
- RAD28 (YDR030C), Rad28p: chromatin immunoprecipitation-chip
- MIX14 (YDR031W), Mix14p: chromatin immunoprecipitation-chip
- ARP10 (YDR106W), Arp10p: chromatin immunoprecipitation-chip, cellular response to heat
- ITR1 (YDR497C), myo-inositol transporter ITR1: microarray RNA expression level
- GRX2 (YDR513W), dithiol glutaredoxin GRX2: chromatin immunoprecipitation-chip, cellular response to heat
- YEL076C-A, uncharacterized protein: chromatin immunoprecipitation-chip, cellular response to heat
- NOP16 (YER002W), Nop16p: chromatin immunoprecipitation-chip, cellular response to heat
- GPA2 (YER020W), guanine nucleotide-binding protein subunit alpha: chromatin immunoprecipitation-chip, cellular response to heat
- RNR1 (YER070W), ribonucleotide-diphosphate reductase subunit RNR1: microarray RNA expression level
- GAT1 (YFL021W), Gat1p: chromatin immunoprecipitation-chip, cellular response to heat
- EPL1 (YFL024C), Epl1p: chromatin immunoprecipitation-chip, cellular response to heat
- PMC1 (YGL006W), calcium-transporting ATPase PMC1: chromatin immunoprecipitation-chip
- YGL006W-A, uncharacterized protein: chromatin immunoprecipitation-chip
- YGL007C-A, uncharacterized protein: chromatin immunoprecipitation-chip
- PMA1 (YGL008C), H(+)-exporting P2-type ATPase PMA1: chromatin immunoprecipitation-chip
- YPT32 (YGL210W), Rab family GTPase YPT32: chromatin immunoprecipitation-chip, cellular response to heat
- SKI8 (YGL213C), SKI complex subunit WD repeat protein SKI8: chromatin immunoprecipitation-chip, cellular response to heat
- NIF3 (YGL221C), Nif3p: chromatin immunoprecipitation-chip, cellular response to heat
- ECT1 (YGR007W), ethanolamine-phosphate cytidylyltransferase: chromatin immunoprecipitation-chip, cellular response to heat
- NQM1 (YGR043C), sedoheptulose-7-phosphate:D-glyceraldehyde-3-phosphate transaldolase NQM1: chromatin immunoprecipitation-chip, cellular response to heat
- COX18 (YGR062C), membrane insertase COX18: chromatin immunoprecipitation-chip, cellular response to heat
- RNR4 (YGR180C), ribonucleotide-diphosphate reductase subunit RNR4: microarray RNA expression level
- PHO81 (YGR233C), Pho81p: chromatin immunoprecipitation-chip
- YHB1 (YGR234W), flavohemoglobin: chromatin immunoprecipitation-chip
- RPS20 (YHL015W), 40S ribosomal protein uS10 RPS20: chromatin immunoprecipitation-chip
- YHL015W-A, uncharacterized protein: chromatin immunoprecipitation-chip
- DUR3 (YHL016C), Dur3p: chromatin immunoprecipitation-chip
- OPI1 (YHL020C), transcriptional regulator OPI1: chromatin immunoprecipitation-chip, cellular response to heat
- ARG4 (YHR018C), argininosuccinate lyase ARG4: microarray RNA expression level
- YHI9 (YHR029C), Yhi9p: chromatin immunoprecipitation-chip
- GGA2 (YHR108W), phosphatidylinositol 4-phosphate-binding protein: chromatin immunoprecipitation-chip, cellular response to heat
- COX23 (YHR116W), Cox23p: chromatin immunoprecipitation-chip, cellular response to heat
- PRP8 (YHR165C), U4/U6-U5 snRNP complex subunit PRP8: chromatin immunoprecipitation-chip, cellular response to heat
- PDR11 (YIL013C), ATP-binding cassette multidrug transporter PDR11: chromatin immunoprecipitation-chip, cellular response to heat
- RNR3 (YIL066C), ribonucleotide-diphosphate reductase subunit RNR3: microarray RNA expression level
- RHO3 (YIL118W), Rho family GTPase RHO3: chromatin immunoprecipitation-chip
- RPI1 (YIL119C), Rpi1p: chromatin immunoprecipitation-chip
- DAL1 (YIR027C), allantoinase: chromatin immunoprecipitation-chip
- DAL4 (YIR028W), allantoin permease: chromatin immunoprecipitation-chip
- DAL2 (YIR029W), allantoicase: chromatin immunoprecipitation-chip
- DCG1 (YIR030C), Dcg1p: chromatin immunoprecipitation-chip
- DAL7 (YIR031C), malate synthase DAL7: chromatin immunoprecipitation-chip
- RNR2 (YJL026W), ribonucleotide-diphosphate reductase subunit RNR2: microarray RNA expression level
- MPM1 (YJL066C), Mpm1p: chromatin immunoprecipitation-chip, cellular response to heat
- CPS1 (YJL172W), Gly-Xaa carboxypeptidase: chromatin immunoprecipitation-chip
- RFA3 (YJL173C), Rfa3p: chromatin immunoprecipitation-chip
- MNN11 (YJL183W), alpha-1,6-mannosyltransferase: chromatin immunoprecipitation-chip, cellular response to heat
- ABM1 (YJR108W), Abm1p: chromatin immunoprecipitation-chip, cellular response to heat
- BAT2 (YJR148W), branched-chain-amino-acid transaminase BAT2: chromatin immunoprecipitation-chip
- DAN4 (YJR151C), Dan4p: chromatin immunoprecipitation-chip
- YJR151W-A, uncharacterized protein: chromatin immunoprecipitation-chip
- DAL5 (YJR152W), allantoate permease: chromatin immunoprecipitation-chip
- PAN3 (YKL025C), PAN-complex poly(A)-binding subunit PAN3: chromatin immunoprecipitation-chip, cellular response to heat
- YKL096C-B, uncharacterized protein: chromatin immunoprecipitation-chip, cellular response to heat
- APE1 (YKL103C), metalloaminopeptidase APE1: microarray RNA expression level
- MRPL38 (YKL170W), mitochondrial 54S ribosomal protein uL14m MRPL38: chromatin immunoprecipitation-chip, cellular response to heat
- URA1 (YKL216W), dihydroorotate dehydrogenase: microarray RNA expression level
- YKR045C, uncharacterized protein: chromatin immunoprecipitation-chip, cellular response to heat
- BPT1 (YLL015W), ATP-binding cassette bilirubin transporter BPT1: chromatin immunoprecipitation-chip
- DPS1 (YLL018C), aspartate--tRNA ligase DPS1: chromatin immunoprecipitation-chip
- SPA2 (YLL021W), Spa2p: chromatin immunoprecipitation-chip, cellular response to heat
- XYL2 (YLR070C), D-xylulose reductase XYL2: chromatin immunoprecipitation-chip, cellular response to heat
- GEP5 (YLR091W), Gep5p: chromatin immunoprecipitation-chip, cellular response to heat
- ASP3-1 (YLR155C), asparaginase ASP3-1: chromatin immunoprecipitation-chip, cellular response to heat
- ASP3-2 (YLR157C), asparaginase ASP3-2: chromatin immunoprecipitation-chip, cellular response to heat
- ASP3-4 (YLR160C), asparaginase ASP3-4: chromatin immunoprecipitation-chip, cellular response to heat
- RPL37A (YLR185W), 60S ribosomal protein eL37 RPL37A: microarray RNA expression level
- PBA1 (YLR199C), Pba1p: chromatin immunoprecipitation-chip, cellular response to heat
- RED1 (YLR263W), Red1p: chromatin immunoprecipitation-chip, cellular response to heat
- RPL31B (YLR406C), 60S ribosomal protein eL31 RPL31B: chromatin immunoprecipitation-chip, cellular response to heat
- CAR2 (YLR438W), ornithine-oxo-acid transaminase: microarray RNA expression level
- TSA1 (YML028W), thioredoxin peroxidase TSA1: chromatin immunoprecipitation-chip, cellular response to heat
- HUG1 (YML058W-A), Hug1p: microarray RNA expression level
- DUS1 (YML080W), tRNA dihydrouridine synthase: chromatin immunoprecipitation-chip, cellular response to heat
- MCM1 (YMR043W), transcription factor MCM1: microarray RNA expression level
- AAC1 (YMR056C), ADP/ATP carrier protein AAC1: chromatin immunoprecipitation-chip, cellular response to heat
- FET3 (YMR058W), ferroxidase FET3: chromatin immunoprecipitation-chip, cellular response to heat
- ARG7 (YMR062C), glutamate N-acetyltransferase: chromatin immunoprecipitation-chip, cellular response to heat
- INP2 (YMR163C), Inp2p: chromatin immunoprecipitation-chip, cellular response to heat
- FAA4 (YMR246W), long-chain fatty acid-CoA ligase FAA4: chromatin immunoprecipitation-chip, cellular response to heat
- MLO1 (YMR252C), Mlo1p: chromatin immunoprecipitation-chip, cellular response to heat
- HSH155 (YMR288W), U2 snRNP complex subunit HSH155: chromatin immunoprecipitation-chip, cellular response to heat
- YMR316C-A, uncharacterized protein: microarray RNA expression level
- COX5A (YNL052W), cytochrome c oxidase subunit Va: chromatin immunoprecipitation-chip, cellular response to heat
- AAH1 (YNL141W), adenine deaminase: chromatin immunoprecipitation-chip
- PBR1 (YNL181W), putative oxidoreductase: chromatin immunoprecipitation-chip, cellular response to heat
- RAP1 (YNL216W), DNA-binding transcription factor RAP1: chromatin immunoprecipitation-chip, cellular response to heat
- CWC25 (YNL245C), U2-type spliceosomal complex subunit CWC25: microarray RNA expression level
- MET2 (YNL277W), homoserine O-acetyltransferase: microarray RNA expression level
- RCF2 (YNR018W), Rcf2p: chromatin immunoprecipitation-chip
- RSM19 (YNR037C), mitochondrial 37S ribosomal protein uS19m RSM19: chromatin immunoprecipitation-chip, cellular response to heat
- ARG1 (YOL058W), argininosuccinate synthase: chromatin immunoprecipitation-chip
- MAM3 (YOL060C), Mam3p: chromatin immunoprecipitation-chip, cellular response to heat
- ZEO1 (YOL109W), Zeo1p: chromatin immunoprecipitation-chip
- RRI2 (YOL117W), Rri2p: chromatin immunoprecipitation-chip
- MCH4 (YOL119C), Mch4p: chromatin immunoprecipitation-chip
- MDH2 (YOL126C), malate dehydrogenase MDH2: microarray RNA expression level
- HXT11 (YOL156W), hexose transporter HXT11: chromatin immunoprecipitation-chip, cellular response to heat
- HMS1 (YOR032C), Hms1p: chromatin immunoprecipitation-chip, cellular response to heat
- UFE1 (YOR075W), Ufe1p: chromatin immunoprecipitation-chip, cellular response to heat
- RPB10 (YOR210W), DNA-directed RNA polymerase core subunit RPB10: microarray RNA expression level
- WTM1 (YOR230W), transcriptional modulator: chromatin immunoprecipitation-chip
- RPL33B (YOR234C), 60S ribosomal protein eL33 RPL33B: chromatin immunoprecipitation-chip, cellular response to heat
- RDL1 (YOR285W), thiosulfate sulfurtransferase RDL1: microarray RNA expression level
- CAR1 (YPL111W), arginase: chromatin immunoprecipitation-chip, cellular response to heat
- DIP5 (YPL265W), dicarboxylic amino acid permease: chromatin immunoprecipitation-chip
- GLN1 (YPR035W), glutamate--ammonia ligase: chromatin immunoprecipitation-chip; microarray RNA expression level
- OPY2 (YPR075C), Opy2p: chromatin immunoprecipitation-chip, cellular response to heat
- NOC4 (YPR144C), ribosome biosynthesis protein NOC4: chromatin immunoprecipitation-chip
- ASN1 (YPR145W), asparagine synthase (glutamine-hydrolyzing) 1: chromatin immunoprecipitation-chip

Regulator: GLN3
Regulator gene: YER040W, nitrogen-responsive transcriptional regulator GLN3
